a 1,2-diacyl-sn-glycero-3-phosphocholine(out) + ATP + H2O = a 1,2-diacyl-sn-glycero-3-phosphocholine(in) + ADP + phosphate + H(+)
Rhea reaction RHEA:38583

Participants:
- a 1,2-diacyl-sn-glycero-3-phosphocholine [1,2-diacyl-sn-glycero-3-phosphocholine] (outside): CHEBI:57643; formula C10H18NO8PR2, charge 0; SMILES [1*]C(=O)OC[C@H](COP(=O)([O-])OCC[N+](C)(C)C)OC([2*])=O
- ATP [ATP(4−)]: CHEBI:30616; formula C10H12N5O13P3, charge -4; SMILES Nc1ncnc2c1ncn2[C@@H]1O[C@H](COP(=O)([O-])OP(=O)([O-])OP(=O)([O-])[O-])[C@@H](O)[C@H]1O
- H2O [water]: CHEBI:15377; formula H2O, charge 0; SMILES O
- a 1,2-diacyl-sn-glycero-3-phosphocholine [1,2-diacyl-sn-glycero-3-phosphocholine] (inside): CHEBI:57643; formula C10H18NO8PR2, charge 0; SMILES [1*]C(=O)OC[C@H](COP(=O)([O-])OCC[N+](C)(C)C)OC([2*])=O
- ADP [ADP(3−)]: CHEBI:456216; formula C10H12N5O10P2, charge -3; SMILES Nc1ncnc2c1ncn2[C@@H]1O[C@H](COP(=O)([O-])OP(=O)([O-])[O-])[C@@H](O)[C@H]1O
- phosphate [hydrogenphosphate]: CHEBI:43474; formula HO4P, charge -2; SMILES O=P([O-])([O-])O
- H(+) [hydron]: CHEBI:15378; formula H, charge 1; SMILES [H+]
Reaction SMILES (left to right): [1*]C(=O)OC[C@]([H])(COP(=O)([O-])OCC[N+](C)(C)C)OC([2*])=O.NC1=NC=NC2=C1N=CN2[C@@H]1O[C@H](COP(=O)([O-])OP(=O)([O-])OP(=O)([O-])[O-])[C@@H](O)[C@H]1O.[H]O[H]>>[1*]C(=O)OC[C@]([H])(COP(=O)([O-])OCC[N+](C)(C)C)OC([2*])=O.NC1=NC=NC2=C1N=CN2[C@@H]1O[C@H](COP(=O)([O-])OP(=O)([O-])[O-])[C@@H](O)[C@H]1O.O=P([O-])([O-])O.[H+]
Status: approved, transport across a membrane, chemically balanced.
Gene Ontology function: GO:0090554 phosphatidylcholine floppase activity

Enzymes curated in Swiss-Prot (22 proteins, 7 organisms):
- Homo sapiens (Human): ATP8B1, Phospholipid-transporting ATPase IC (O43520; physiological direction left-to-right; experimental; PMID:25315773); ATP10A, Phospholipid-transporting ATPase VA (O60312; physiological direction left-to-right; experimental; PMID:25947375, PMID:29599178, PMID:30530492); ABCA1, Phospholipid-transporting ATPase ABCA1 (O95477; physiological direction right-to-left; experimental; PMID:24097981, PMID:35974019); ABCB1, ATP-dependent translocase ABCB1 (P08183; experimental; PMID:8898203); ATP8B2, Phospholipid-transporting ATPase ID (P98198; physiological direction left-to-right; experimental; PMID:25315773); ABCA7, Phospholipid-transporting ATPase ABCA7 (Q8IZY2; physiological direction left-to-right; experimental; PMID:24097981)
- Mus musculus (Mouse): Atp10a, Phospholipid-transporting ATPase VA (O54827; physiological direction left-to-right; by similarity); Abcb1b, ATP-dependent translocase ABCB1 (P06795; by similarity); Abcb1a, ATP-dependent translocase ABCB1 (P21447; experimental; PMID:8898203); Abca1, Phospholipid-transporting ATPase ABCA1 (P41233; physiological direction right-to-left; by similarity); Atp8b2, Phospholipid-transporting ATPase ID (P98199; physiological direction left-to-right; by similarity); Atp8b1, Phospholipid-transporting ATPase IC (Q148W0; physiological direction left-to-right; by similarity)
- Cricetulus griseus (Chinese hamster) (Cricetulus barabensis griseus): ABCB1, ATP-dependent translocase ABCB1 (P21448; by similarity)
- Rattus norvegicus (Rat): Atp8b1, Phospholipid-transporting ATPase IC (D4AA47; physiological direction left-to-right; by similarity); Abcb1, ATP-dependent translocase ABCB1 (P43245; by similarity)
- Saccharomyces cerevisiae (strain ATCC 204508 / S288c) (Baker's yeast): DNF1, Phospholipid-transporting ATPase DNF1 (P32660; physiological direction left-to-right; curator inference; PMID:12631737, PMID:22308393, PMID:22791719, PMID:23302692, PMID:31786280, PMID:33060204, PMID:33320091, PMID:35294892); DNF3, Probable phospholipid-transporting ATPase DNF3 (Q12674; physiological direction left-to-right; curator inference; PMID:16452632); DNF2, Phospholipid-transporting ATPase DNF2 (Q12675; physiological direction left-to-right; curator inference; PMID:12631737, PMID:16847258, PMID:33060204)
- Schizosaccharomyces pombe (strain 972 / ATCC 24843) (Fission yeast): SPAC4F10.16c, Phospholipid-transporting ATPase C4F10.16c (O36028; physiological direction left-to-right; by similarity); dnf2, Phospholipid-transporting ATPase dnf2 (Q09891; physiological direction left-to-right; by similarity); dnf1, Phospholipid-transporting ATPase dnf1 (Q9UT43; physiological direction left-to-right; by similarity)
- Thermochaetoides thermophila (strain DSM 1495 / CBS 144.50 / DAOM 24625 / IMI 039719) (Chaetomium thermophilum): DNF1, Phospholipid-transporting ATPase DNF1 (G0S196; physiological direction left-to-right; curator inference; PMID:32303992)

Literature: PMID:16452632, PMID:24097981, PMID:18629440
